Regulated entity: GPR37
Type: protein
Organism: Homo sapiens
Identifier: O15354
Protein name: Prosaposin receptor GPR37

Curated causal relations that act on it:
1. SYVN1 (E3 ubiquitin-protein ligase synoviolin) destabilizes GPR37 by polyubiquitination.
  Evidence (PMID 18241051; Homo sapiens): We demonstrated that endogenous HRD1 interacts with Pael-R, and that HRD1 promotes the degradation of Pael-R and protects cell death caused by the accumulation of Pael-R.
2. PRKN (E3 ubiquitin-protein ligase parkin) destabilizes GPR37 by ubiquitination.
  Evidence (PMID 12666095; Homo sapiens): Parkin is a protein of 465 amino acids, and its structure includes a ubiquitin homologous domain in its N terminus and two RING finger domains in its C terminus. Molecular studies have determined that parkin is an E3 ubiquitin ligase function, implicating parkin in the ubiquitin-proteasome system, and raising the possibility that mutations in the gene lead to loss or diminished function. Three substrates for the ubiquitin-ligase function of parkin have been identified to date.1. A 22kDa glycosolated form of alpha-synuclei 2. Parkin-associated endothelin receptor-like receptor (Pael-R).
3. SYVN1 (E3 ubiquitin-protein ligase synoviolin) destabilizes GPR37 by ubiquitination.
  Evidence (PMID 15572843; Homo sapiens): HRD1 ubiquitinated and degraded Pael-R through its ubiqutin ligase activity.